Variant: CD2AP mutation
KEGG variant 23607v1, Homo sapiens
Type: Loss of function
Gene: CD2AP  CD2 associated protein

## Variations
mutations; OmimVar: 604241

## Networks
IgSF CAM signaling (nt06546)

## Diseases
Focal segmental glomerulosclerosis (H00626)

## References
Kim JM et al. CD2-associated protein haploinsufficiency is linked to glomerular disease susceptibility. Science 300:1298-300 (2003) PMID:12764198
